walR regulon
Staphylococcus aureus subsp. aureus USA300_TCH1516, Abasy Atlas

Regulator gene: USA300HOU_0018

Targets (17):
- Sauraur_010100013903, possible LysM domain protein
- USA300HOU_2561, secretory antigen
- Sauraur_010100010096, secretory antigen SsaA
- USA300HOU_0997, bifunctional N-acetylmuramoyl-L-alanine amidase/mannosyl-glycoprotein endo-beta-N-acetylglucosaminidase
- USA300HOU_0686, LysM domain-containing protein
- Sauraur_010100015302, possible LysM family autolysin
- USA300HOU_0783, hypothetical protein
- Sauraur_010100002425, secretory antigen
- Sauraur_010100010266, autolysin
- Sauraur_010100001943, hypothetical protein
- Sauraur_010100006081, M23 family lysostaphin
- Sauraur_010100002410, immunodominant antigen A
- USA300HOU_2285, secretory antigen SsaA
- USA300HOU_2564, immunodominant antigen A
- Sauraur_010100010071, secretory antigen SsaA
- USA300HOU_2280, secretory antigen SsaA
- USA300HOU_0289, peptidoglycan hydrolase
